Candidate Homo sapiens genes, from OCR of the figure and alias matching: MMP14, DDR1, BIK

Caption: In the absence of MT1-MMP, triple helical type I collagen activates DDR1 (yellow star). Activated DDR1-triggers a signalling pathway culminating in the transcriptional up-regulation of BIK and apoptosis. The exact implication of Src family kinase (SFK) members remains unclear (question marks). Catalytically active MT1-MMP can cleave type I collagen, preventing its recognition by DDR1. MT1-MMP is also able to shed the extracellular domain of DDR1. Both cleavages impair DDR1 activation, thereby preventing BIK up-regulation and apoptosis.
Paper: A Membrane-Type-1 Matrix Metalloproteinase (MT1-MMP) – Discoidin Domain Receptor 1 Axis Regulates Collagen-Induced Apoptosis in Breast Cancer Cells. Delphine Assent, et al. PLoS One. 2015;10(3):e0116006. PMC4638154, Fig 12
Pathway figure: A Membrane-Type-1 Matrix Metalloproteinase (MT1-MMP) – Discoidin Domain Receptor 1 Axis Regulates Collagen-Induced Apoptosis in Breast Cancer Cells
